Target: PODNL1
Organism: Homo sapiens
Identifier: Q6PEZ8
Protein name: Podocan-like protein 1

Regulation collected from pathway and interaction resources:
- E2F4 (Transcription factor E2F4) regulates transcription of PODNL1 [HTRIdb; PMID 17531812]

Intercellular roles and location: ecm, secreted